Drug: Zopiclone (JP19/INN)
KEGG drug D01372
Also called: Amoban (TN)

Properties
Formula: C17H17ClN6O3
Exact mass: 388.1051
Mol weight: 388.81

Efficacy
Sedative-hypnotic

Pathways of the targets
Neuroactive ligand-receptor interaction (hsa04080)
GABAergic synapse (hsa04727)

Metabolism
Enzyme: CYP3A4; CYP2C8

Class
Neuropsychiatric agent
DG01836  Non-benzodiazepine sedative-hypnotics
DG03202  Hypnotic
DG01567  GABA-A receptor agonist
Metabolizing enzyme substrate
DG02918  CYP2C8 substrate
DG01633  CYP3A/CYP3A4 substrate
DG02913  CYP3A4 substrate

Classification
Anatomical Therapeutic Chemical (ATC) classification > N NERVOUS SYSTEM > N05 PSYCHOLEPTICS > N05C HYPNOTICS AND SEDATIVES > N05CF Benzodiazepine related drugs > N05CF01 Zopiclone
Therapeutic category of drugs in Japan > 1  Agents affecting nervous system and sensory organs > 11  Agents affecting central nervous system > 112  Hypnotics and sedatives, anxiolytics > 1129  Others
Drug groups > Neuropsychiatric agent > DG01836  Non-benzodiazepine sedative-hypnotics
Drug groups > Neuropsychiatric agent > DG03202  Hypnotic
Drug groups > Neuropsychiatric agent > DG01567  GABA-A receptor agonist
Drug groups > Metabolizing enzyme substrate > DG02918  CYP2C8 substrate
Drug groups > Metabolizing enzyme substrate > DG01633  CYP3A/CYP3A4 substrate > DG02913  CYP3A4 substrate
Drug classes > Neuropsychiatric agent > DG03202  Hypnotic
Target-based classification of drugs > Ion channels > Ligand-gated ion channels > GABA (ionotropic) > GABR
Drugs listed in the Japanese Pharmacopoeia > Chemicals
Drug metabolizing enzymes and transporters [br08309.html] > Drug metabolizing enzymes
Narcotics and psychotropics in Japan [br08308.html] > Psychotropics by Cabinet order Article 3 (78 substances)

Comment
Non-benzodiazepines (cyclopyrrolones)
Therapeutic category: 1129
ATC code: N05CF01
Product: D01372<JP>

Cross-references
CAS: 43200-80-2
PubChem: 7848435
ChEBI: 32315
LigandBox: D01372
J-GLOBAL: J16.885H
